trans, trans-farnesyl diphosphate biosynthesis

Organism: Homo sapiens
Source: HumanCyc 17.1

Reaction steps:
1. isopentenyl diphosphate <=> dimethylallyl diphosphate (EC 5.3.3.2; IPPISOM-RXN)
   enzyme: isopentenyl-diphosphate delta-isomerase, encoded by IDI2; located in peroxisome; evidence: experimental, PMID 17202134. Note: HS07522 encodes an enzyme that catalyzes the interconversion of 3-methylbut-3-en-1-yl diphosphate (IPP) to its highly electrophilic isomer, prenyl diphosphate (DMAPP). This is a crucial activation step in the biosynthesis of isoprenoids, as these two compounds are the substrates for successive reactions that result in the synthesis of (2E,6E)-farnesyl diphosphate and, ultimately, cholesterol. There are two isozymes in humans, one encoded by HS00895 [PMID 8188698], and the other encoded by HS07522. The later enzyme is expressed only in skeletal muscle [PMID 14629038, 17202134]. Both enzymes are located in the peroxisome [PMID 17202134]. Expression constructs of human IDI2 in Saccharomyces cerevisiae were able to complement isomerase function in an idi1-deficient yeast strain. The enzyme was partially purified and characterized [PMID 17202134].
   enzyme: isopentenyl-diphosphate delta-isomerase, encoded by IDI1; activated by Mg2+ (allosteric); located in peroxisome; evidence: experimental, PMID 8806705. Note: HS00895 encodes a peroxisomally-localized enzyme that catalyzes the interconversion of 3-methylbut-3-en-1-yl diphosphate (IPP) to its highly electrophilic isomer, prenyl diphosphate (DMAPP). This is a crucial activation step in the biosynthesis of isoprenoids, as these two compounds are the substrates for successive reactions that result in the synthesis of (2E,6E)-farnesyl diphosphate and, ultimately, cholesterol. There are two isozymes in humans, encoded by HS00895 [PMID 8188698] and HS07522 [PMID 14629038, 17202134]. Both enzymes are located in the peroxisome [PMID 17202134]. The HS00895 gene was cloned, overproduced in Escherichia coli and purified to > 90% homogeneity [PMID 8806705]. The recombinant protein catalyzed the isomerization of IPP to DMAPP and was maximally active at pH 7.0 in the presence of Mg2+. The crystal structure of the enzyme was obtained at 1.7 Å resolution, and the complex structure with its native substrate was obtained at 1.9 Å resolution [PMID 17250851]. The enzyme is monomeric. It has been shown in peroxisomal deficiency diseases such as Zellweger syndrome and neonatal adrenoleukodystrophy that there is reduction in IPP isomerase activity.
2. isopentenyl diphosphate + dimethylallyl diphosphate => diphosphate + geranyl diphosphate (EC 2.5.1.1; GPPSYN-RXN)
   enzyme: dimethylallyltransferase, encoded by GGPS1; evidence: experimental, PMID 16698791. Note: geranylgeranyl diphosphate synthase predominantly catalyzes the synthesis of geranylgeranyl diphosphate (GGPP) from (2E,6E)-farnesyl diphosphate and 3-methylbut-3-en-1-yl diphosphate, although it can utilize prenyl diphosphate or geranyl diphosphate as alternate allylic substrates. GGPP is an important molecule that is involved in post-translational modification for various proteins involved in cell signaling pathways, and the regulation of cell apoptosis [PMID 10026212, 18726356]. The HS07859 gene has been isolated and sequenced several times [PMID 9741684, 10026212, 10101267, 18726356]. The gene was expressed in E. coli, and the protein was initially reported to form a homooctameric complex of 280 kDa [PMID 10026212]. However, following purification and crystalization it was shown that the protein actually forms a propeller-bladed hexameric molecule, made of three homodimers [PMID 16698791]. The enzyme is inhibited by nitrogen-containing bisphosphonates (N-BPs) [PMID 18800762].
   enzyme: dimethylallyltransferase, gene not recorded (protein farnesyl pyrophosphate synthetase FPP synthetase FPS farnesyl diphosphate synthetase)
   enzyme: dimethylallyltransferase, encoded by FDPS; cofactors: Mg2+; evidence: experimental, PMID 7295734. Note: E-farnesyl diphosphate synthase is a key enzyme in isoprenoid biosynthesis. The enzyme is multifunctional and contains a dimethylallyltransferase domain and a geranyltranstransferase domain. The first domain catalyzes the formation of geranyl diphosphate from 3-methylbut-3-en-1-yl diphosphate and prenyl diphosphate, while the second domain catalyzes the addition of 3-methylbut-3-en-1-yl diphosphate to form (2E,6E)-farnesyl diphosphate. The human HS08528 gene was cloned and expressed in Escherichia coli [PMID 2690933, 1968462]. The enzyme has been purified to homogeneity and found to be a homodimer [PMID 7295734]. It contains two sets of substrate binding sites for an prenyl diphosphate and 3-methylbut-3-en-1-yl diphosphate per homodimer.[PMID 15827605]. The enzyme has been localized in the cytosol, mitochondria, peroxisomes and chloroplasts (see [PMID 15827605] and references therein).
3. geranyl diphosphate + isopentenyl diphosphate => diphosphate + (2E,6E)-farnesyl diphosphate (EC 2.5.1.10; FPPSYN-RXN)
   enzyme: ω,E,E-farnesyl diphosphate synthase, encoded by GGPS1; evidence: experimental, PMID 16698791. Note: geranylgeranyl diphosphate synthase predominantly catalyzes the synthesis of geranylgeranyl diphosphate (GGPP) from (2E,6E)-farnesyl diphosphate and 3-methylbut-3-en-1-yl diphosphate, although it can utilize prenyl diphosphate or geranyl diphosphate as alternate allylic substrates. GGPP is an important molecule that is involved in post-translational modification for various proteins involved in cell signaling pathways, and the regulation of cell apoptosis [PMID 10026212, 18726356]. The HS07859 gene has been isolated and sequenced several times [PMID 9741684, 10026212, 10101267, 18726356]. The gene was expressed in E. coli, and the protein was initially reported to form a homooctameric complex of 280 kDa [PMID 10026212]. However, following purification and crystalization it was shown that the protein actually forms a propeller-bladed hexameric molecule, made of three homodimers [PMID 16698791]. The enzyme is inhibited by nitrogen-containing bisphosphonates (N-BPs) [PMID 18800762].
   enzyme: geranyltranstransferase, gene not recorded (protein farnesyl pyrophosphate synthetase FPP synthetase FPS farnesyl diphosphate synthetase)
   enzyme: ω,E,E-farnesyl diphosphate synthase, encoded by FDPS; cofactors: Mg2+; evidence: experimental, PMID 7295734. Note: E-farnesyl diphosphate synthase is a key enzyme in isoprenoid biosynthesis. The enzyme is multifunctional and contains a dimethylallyltransferase domain and a geranyltranstransferase domain. The first domain catalyzes the formation of geranyl diphosphate from 3-methylbut-3-en-1-yl diphosphate and prenyl diphosphate, while the second domain catalyzes the addition of 3-methylbut-3-en-1-yl diphosphate to form (2E,6E)-farnesyl diphosphate. The human HS08528 gene was cloned and expressed in Escherichia coli [PMID 2690933, 1968462]. The enzyme has been purified to homogeneity and found to be a homodimer [PMID 7295734]. It contains two sets of substrate binding sites for an prenyl diphosphate and 3-methylbut-3-en-1-yl diphosphate per homodimer.[PMID 15827605]. The enzyme has been localized in the cytosol, mitochondria, peroxisomes and chloroplasts (see [PMID 15827605] and references therein).

Genes (4): IDI2, IDI1, GGPS1, FDPS

Identifier: PWY-5123
Synonyms: FPP biosynthesis; trans, trans-farnesyl diphosphate biosynthesis
Pathway class: All-Trans-Farnesyl-PP-Biosynthesis
Evidence: computational, experimental

Summary:
General Background (2E,6E)-farnesyl diphosphate (farnesyl pyrophosphate, FPP) is a crucial compound involved in the biosynthesis of a variety of terpenoids including sesquiterpenoids and sterols. Moreover, FPP is also used in posttranslational modifications of proteins (farnesylation) which is believed to act as a membrane attachment device. The biosynthesis of FPP is largely thought to occur in the cytosol where sesquiterpenoids and sterols are produced. This cytosolic FPP is synthesized from the condensation of prenyl diphosphate (dimethylallyl pyrophosphate, DMAPP) and two molecules of 3-methylbut-3-en-1-yl diphosphate (isopentenyl pyrophosphate, IPP) originating from the mevalonate pathway I. The synthesis of FPP is the result of two head-to-tail condensation reactions: first geranyl diphosphate (geranyl pyrophosphate, GPP) is formed from the condensation of DMAPP and IPP; then another IPP molecule is added to form FPP.
